Organism: Homo sapiens

Complexes listed under this subunit:
LeukotrieneB4_byLTA4H: [this subunit] x3 [CellChatDB, CellPhoneDB, PDB; PDB:5ni4, PDB:6o5h, PDB:5nie, PDB:7llq, PDB:8twx, PDB:7kze]

Subunit: LTA4H